Mechanisms by which Met inhibits HGHF-induced ferroptosis and DOP
Metformin attenuates diabetic osteoporosis by suppressing ferroptosis via the AMPK/Nrf2 pathway. Yanwei Liu, et al. Front Pharmacol. 2025;16(NA). PMC11979264, F7

Overview of the mechanisms by which Met inhibits HGHF-induced ferroptosis and DOP. Met can attenuate HGHF-triggered ferroptosis, enhancing bone microarchitecture in DOP through the activation of the AMPK/Nrf2 signaling pathway

Possible Homo sapiens genes, matched automatically to the figure's text: FTH1, SLC7A11, SLC3A2, GPX4
